Tetrachloromethane (cpd04731) in ModelSEED biochemistry

formula CCl4, charge 0, mass 152.0; SMILES ClC(Cl)(Cl)Cl; InChIKey VZGDMQKNWNREIO-UHFFFAOYSA-N

Synonyms: CCl4; CT; Carbon tetrachloride; carbon chloride; carbon tet; carbon tetrachloride; carbona; methane tetrachloride

KEGG C07561; MetaCyc CPD-842

Consumed in:
- H+ + Tetrachloromethane <=> Cl- + Chloroform (rxn20734)
- Tetrachloromethane + Cu:PDTC <=> Cu:pyrimidine-2,6-bis(thiocarboxylate) radical + trichloromethyl radical (rxn24891)
- Tetrachloromethane + Donor-H2 <=> H+ + Cl- + Acceptor + trichloromethyl radical (rxn24897)
- H2O + Tetrachloromethane + Cu:PDTC <=> 2 H+ + Cl- + trichloromethanethiol + Cu:pyrimidine-2-thiocarboxylate, 6-carboxylate (rxn24900)
- O2 + 5 H+ + Tetrachloromethane + 6 Reduced-Putidaredoxins <=> 2 H2O + Cl- + Chloroform + 6 Oxidized-Putidaredoxins (rxn42465)
- 2 Tetrachloromethane + Donor-H2 <=> 2 H+ + 2 Cl- + Acceptor + 2 trichloromethyl radical (rxn44949)